Limonene
Rattus norvegicus, Comparative Toxicogenomics Database, MeSH D000077222

Limonene results in increased expression of mRNA:
- Arg1, Atp1a1, Calm1, Ccng1, Cdk1, Col3a1, Cox4i1, Cox5a, Cyb5a, Cycs, Cyp2b12, Cyp51, Decr1, Dnaja2, Dut, Gadd45a, Gjb2, Gpx1, Gpx4, Grpel1, Gstm5, Hsp90ab1, Hspd1, Mapk14, Mapk6, Mgat2, Myc, Nfkb1, Pcna, Pdia3, Ppia, Ppib, Scd, Tgfa (PMID 12815608)

Limonene results in decreased expression of mRNA:
- Akr1d1, Cox6c, Rara, Sod1 (PMID 12815608)
- Npy (PMID 22757684)

Limonene results in increased expression of protein:
- Alb, Gstm1 (PMID 23159986)
- Obp3 (PMID 19428932)
- Vip (PMID 20934418)

Limonene results in decreased activity of protein:
- Cyp2b1 (PMID 9242356)

Limonene binds to protein:
- Obp3 (PMID 20069279)

Interactions in context:
- Limonene inhibits the reaction [Carbon Tetrachloride results in increased expression of ACTA2 protein] (PMID 29251412)
- Limonene inhibits the reaction [Carbon Tetrachloride results in decreased secretion of ALB protein] (PMID 29251412)
- Limonene inhibits the reaction [Carbon Tetrachloride results in decreased activity of CAT protein] (PMID 29251412)
- Limonene inhibits the reaction [Carbon Tetrachloride results in increased expression of RELA protein] (PMID 29251412)
- Limonene inhibits the reaction [Carbon Tetrachloride results in increased expression of TGFB1 protein] (PMID 29251412)
- Limonene inhibits the reaction [Carbon Tetrachloride results in increased expression of TNF protein] (PMID 29251412)

Effects on cell and tissue processes:
- Limonene inhibits the reaction [Carbon Tetrachloride affects bilirubin transport], in Serum (PMID 29251412)
- Limonene inhibits the reaction [[Carbon Tetrachloride affects bilirubin transport] which results in increased abundance of Bilirubin], in Serum (PMID 29251412)
- Limonene inhibits the reaction [Carbon Tetrachloride results in decreased cholesterol homeostasis], in Serum (PMID 29251412)
- Limonene inhibits the reaction [[Carbon Tetrachloride results in decreased cholesterol homeostasis] which results in increased abundance of Cholesterol], in Serum (PMID 29251412)
- Limonene inhibits the reaction [Carbon Tetrachloride affects glutathione metabolic process], in Liver (PMID 29251412)
- Limonene inhibits the reaction [[Carbon Tetrachloride affects glutathione metabolic process] which results in decreased abundance of Glutathione], in Liver (PMID 29251412)
- Limonene inhibits the reaction [Carbon Tetrachloride results in increased lipid oxidation], in Liver (PMID 29251412)
- Limonene inhibits the reaction [[Carbon Tetrachloride results in increased lipid oxidation] which results in increased abundance of Malondialdehyde], in Liver (PMID 29251412)
- Limonene inhibits the reaction [Carbon Tetrachloride results in increased negative regulation of glutathione peroxidase activity], in Liver (PMID 29251412)
- Limonene inhibits the reaction [Carbon Tetrachloride results in increased negative regulation of superoxide dismutase activity], in Liver (PMID 29251412)
- Limonene inhibits the reaction [2,3,5,6-tetrafluoro-4-methylbenzyl (Z)-(1RS)-cis-3-(2-chloro-3,3,3-trifluoroprop-1-enyl)-2,2-dimethylcyclopropanecarboxylate results in decreased negative regulation of voltage-gated sodium channel activity], in Pituitary Gland, Cell Line, Tumor (PMID 29306026)
- Limonene inhibits the reaction [Carbon Tetrachloride results in increased positive regulation of collagen biosynthetic process], in Liver (PMID 29251412)
- Limonene results in increased positive regulation of mitotic nuclear division, in Kidney Cortex, Kidney Tubules, Proximal (PMID 25797582)
- Limonene inhibits the reaction [2,3,5,6-tetrafluoro-4-methylbenzyl (Z)-(1RS)-cis-3-(2-chloro-3,3,3-trifluoroprop-1-enyl)-2,2-dimethylcyclopropanecarboxylate results in increased positive regulation of voltage-gated sodium channel activity], in Pituitary Gland, Cell Line, Tumor (PMID 29306026)
- Limonene inhibits the reaction [Acetylcholine results in increased uterine smooth muscle contraction], in Uterus (PMID 30447181)
- Limonene inhibits the reaction [Oxytocin results in increased uterine smooth muscle contraction], in Uterus (PMID 30447181)
- Limonene inhibits the reaction [Potassium Chloride results in increased uterine smooth muscle contraction], in Uterus (PMID 30447181)
- Limonene inhibits the reaction [Serotonin results in increased uterine smooth muscle contraction], in Uterus (PMID 30447181)
- Indomethacin affects the reaction [Limonene affects the reaction [Phenylephrine results in increased vasoconstriction]], in Aorta (PMID 39551421)
- Limonene affects the reaction [Phenylephrine results in increased vasoconstriction], in Aorta (PMID 39551421)
- Limonene inhibits the reaction [3-Pyridinecarboxylic acid, 1,4-dihydro-2,6-dimethyl-5-nitro-4-(2-(trifluoromethyl)phenyl)-, Methyl ester results in increased vasoconstriction], in Aorta (PMID 39551421)
- Limonene inhibits the reaction [Barium results in increased vasoconstriction], in Aorta (PMID 39551421)
- Limonene inhibits the reaction [Potassium Chloride results in increased vasoconstriction], in Aorta (PMID 39551421)
